Regulation of NLRP3 inflammasome expression during the development of cardiac contractile dysfunction in chronic kidney disease
The regulation of NLRP3 inflammasome expression during the development of cardiac contractile dysfunction in chronic kidney disease. Li-Han Chin, et al. Oncotarget. 2017 Dec 26;8(69):113303-113317. PMC5768329, F8

The IS-induced increase in the expression of IL-1β and IL-18 may be mediated through the NLRP3/caspase-1 signaling pathway, and the secreted IL-1β and IL-18 may bind to their receptors, inducing cell apoptosis by activating the early apoptotic cascade. IS = Indoxyl sulfate; Iκbα = inhibitor of kappa B; NF-кB = Nuclear factor kappa B; NLRP3 = NLR pyrin domain-containing protein 3; ASC = Apoptosis-associated speck-like protein; Casp1 = Caspase-1; IL-1β = Interleukin-1β; IL-18 = Interleukin-18.

Possible Homo sapiens genes, matched automatically to the figure's text: IL18, NFKBIA, NFKB1, RELA, RELB, REL, NFKB2, CASP1, CUX1, CYTIP, CRTAP, NLRP3, STS, PYCARD
